RHEA:59076: GDP-mannose:di-myo-inositol-1,3'-phosphate beta-1,2-mannosyltransferase

Enzyme classification: EC 2.4.1.361, GDP-mannose:di-myo-inositol-1,3'-phosphate beta-1,2-mannosyltransferase
Equation: bis(myo-inositol) 1,3'-phosphate + 2 GDP-alpha-D-mannose = 2-O-(beta-D-mannosyl-(1->2)-beta-D-mannosyl)-bis(myo-inositol) 1,3'-phosphate + 2 GDP + 2 H(+)
Left side:
- bis(myo-inositol) 1,3'-phosphate: CHEBI:142886; formula C12H22O14P, charge -1; SMILES O=P([O-])(O[C@@H]1[C@H](O)[C@H](O)[C@@H](O)[C@H](O)[C@H]1O)O[C@@H]1[C@@H](O)[C@H](O)[C@@H](O)[C@H](O)[C@@H]1O
- 2 x GDP-alpha-D-mannose [GDP-α-D-mannose(2−)]: CHEBI:57527; formula C16H23N5O16P2, charge -2; SMILES Nc1nc2c(ncn2[C@@H]2O[C@H](COP(=O)([O-])OP(=O)([O-])O[C@H]3O[C@H](CO)[C@@H](O)[C@H](O)[C@@H]3O)[C@@H](O)[C@H]2O)c(=O)[nH]1
Right side:
- 2-O-(beta-D-mannosyl-(1->2)-beta-D-mannosyl)-bis(myo-inositol) 1,3'-phosphate [2-O-(β-D-mannosyl-(1→2)-β-D-mannosyl)-bis(myo-inositol) 1,3'-phosphate]: CHEBI:142887; formula C24H42O24P, charge -1; SMILES O=P([O-])(O[C@@H]1[C@H](O)[C@H](O)[C@@H](O)[C@H](O)[C@H]1O)O[C@@H]1[C@@H](O)[C@H](O)[C@@H](O)[C@H](O)[C@@H]1O[C@H]1O[C@H](CO)[C@@H](O)[C@H](O)[C@@H]1O[C@H]1O[C@H](CO)[C@@H](O)[C@H](O)[C@@H]1O
- 2 x GDP [GDP(3−)]: CHEBI:58189; formula C10H12N5O11P2, charge -3; SMILES Nc1nc2c(ncn2[C@@H]2O[C@H](COP(=O)([O-])OP(=O)([O-])[O-])[C@@H](O)[C@H]2O)c(=O)[nH]1
- 2 x H(+) [hydron]: CHEBI:15378; formula H, charge 1; SMILES [H+]
Reaction SMILES (left to right): O=P([O-])(O[C@@H]1[C@H](O)[C@H](O)[C@@H](O)[C@H](O)[C@H]1O)O[C@@H]1[C@@H](O)[C@H](O)[C@@H](O)[C@H](O)[C@@H]1O.NC1=NC2=C(N=CN2[C@@H]2O[C@H](COP(=O)([O-])OP(=O)([O-])O[C@H]3O[C@H](CO)[C@@H](O)[C@H](O)[C@@H]3O)[C@@H](O)[C@H]2O)C(=O)N1.NC1=NC2=C(N=CN2[C@@H]2O[C@H](COP(=O)([O-])OP(=O)([O-])O[C@H]3O[C@H](CO)[C@@H](O)[C@H](O)[C@@H]3O)[C@@H](O)[C@H]2O)C(=O)N1>>O=P([O-])(O[C@@H]1[C@H](O)[C@H](O)[C@@H](O)[C@H](O)[C@H]1O)O[C@@H]1[C@@H](O)[C@H](O)[C@@H](O)[C@H](O)[C@@H]1O[C@H]1O[C@H](CO)[C@@H](O)[C@H](O)[C@@H]1O[C@H]1O[C@H](CO)[C@@H](O)[C@H](O)[C@@H]1O.NC1=NC2=C(N=CN2[C@@H]2O[C@H](COP(=O)([O-])OP(=O)([O-])[O-])[C@@H](O)[C@H]2O)C(=O)N1.NC1=NC2=C(N=CN2[C@@H]2O[C@H](COP(=O)([O-])OP(=O)([O-])[O-])[C@@H](O)[C@H]2O)C(=O)N1.[H+].[H+]
Status: approved, chemically balanced.
Comment: Multi-step reaction: RHEA:59080 + RHEA:59084

Enzymes curated in Swiss-Prot (2 proteins, 2 organisms):
- Thermotoga maritima (strain ATCC 43589 / DSM 3109 / JCM 10099 / NBRC 100826 / MSB8): mds, GDP-mannose:di-myo-inositol-1,3'-phosphate beta-1,2-mannosyltransferase (Q9WYJ4; experimental; PMID:19648237)
- Aquifex aeolicus (strain VF5): mds, GDP-mannose:di-myo-inositol-1,3'-phosphate beta-1,2-mannosyltransferase (O67214; by similarity)

Literature: PMID:19648237
